MNXR191330: epi-isozizaene 5-monooxygenase

Reaction: 2 a reduced ferredoxin [iron-sulfur] cluster + 2 H(+) + (+)-epi-isozizaene + O2 = 2 an oxidized ferredoxin [iron-sulfur] cluster + (5R)-albaflavenol + H2O
Mass and charge balanced.
Compounds:
- a reduced ferredoxin [iron-sulfur] cluster (MNXM169; metacycM:Reduced-ferredoxins), Fe2S2*8, charge 1, SMILES [*][*][Fe+2]1([*][*])[S-2][Fe+3]([*][*])([*][*])[S-2]1
- H(+) (MNXM1; mnx:PROTON), H, charge 1, SMILES [H+]
- (+)-epi-isozizaene (MNXM727899; chebi:51458), C15H24, charge 0, SMILES CC1=C2CC[C@H](C)[C@]23CC[C@@H](C3)C1(C)C
- O2 (MNXM735438; chebi:15379), O2, charge 0, SMILES O=O
- an oxidized ferredoxin [iron-sulfur] cluster (MNXM178; metacycM:Oxidized-ferredoxins), Fe2S2*8, charge 2, SMILES [*][*][Fe+3]1([*][*])[S-2][Fe+3]([*][*])([*][*])[S-2]1
- (5R)-albaflavenol (MNXM733100; chebi:51479), C15H24O, charge 0, SMILES CC1=C2[C@H](O)C[C@H](C)[C@]23CC[C@@H](C3)C1(C)C
- H2O (WATER; mnx:WATER), H2O, charge 0, SMILES [H]O[H]

The same reaction in each source database:
- MetaCyc RXN-9351 (epi-isozizaene 5-monooxygenase; (+)-epi-isozizaene,NADPH:oxygen oxidoreductase (5-hydroxylating); CYP170A1): (+)-epi-isozizaene + dioxygen + 2 a reduced ferredoxin [iron-sulfur] cluster + 2 H+ => (5R)-albaflavenol + H2O + 2 an oxidized ferredoxin [iron-sulfur] cluster
